Disease: non-small cell large cell lung carcinoma
Species: Homo sapiens
Database: PhosphoSitePlus disease-associated sites

Proteins with increased modification (1):
- EGFR (epidermal growth factor receptor): Y869-p increased; PMID 16505275
